Pathway: beta-ketoadipate pathway
Organism: Pseudomonas knackmussii (strain DSM 6978 / CCUG 54928 / LMG 23759 / B13)

Class: Aromatic compound metabolism

Sub-pathway: acetyl-CoA and succinyl-CoA from 3-oxoadipate
Step 1 of 2: 3-oxoadipate CoA-transferase subunit A, gene catI, UniProt Q8VPF3, EC 2.8.3.6
  3-oxoadipate + succinyl-CoA = 3-oxoadipyl-CoA + succinate [RHEA:12048] PMID:11741862
Step 1 of 2: 3-oxoadipate CoA-transferase subunit B, gene catJ, UniProt Q8VPF2, EC 2.8.3.6
  3-oxoadipate + succinyl-CoA = 3-oxoadipyl-CoA + succinate [RHEA:12048] PMID:11741862
Step 2 of 2: Beta-ketoadipyl-CoA thiolase, gene pcaF, UniProt Q8VPF1, EC 2.3.1.174
  succinyl-CoA + acetyl-CoA = 3-oxoadipyl-CoA + CoA [RHEA:19481] PMID:11741862
